7,8-dihydroneopterin triphosphate biosynthesis in Streptococcus pneumoniae serotype 2 (strain D39 / NCTC 7466)

Class: Cofactor biosynthesis

Sub-pathway: 7,8-dihydroneopterin triphosphate from GTP
Step 1 of 1: GTP cyclohydrolase 1, gene folE (SPD_0271), UniProt Q04MF9, EC 3.5.4.16
  GTP + H2O = 7,8-dihydroneopterin 3'-triphosphate + formate + H(+) [RHEA:17473]
  Evidence for the pathway: by sequence model
